Organism: Homo sapiens
Modification: methylation

Substrates and sites (the sources may list a subunit or partner of the modifying enzyme):
1. CS: Lys395 [SIGNOR; PMID 34929314]

Enzyme: CSKMT
Protein name: Citrate synthase-lysine N-methyltransferase CSKMT, mitochondrial